Reaction: (6R)-10-formyltetrahydrofolate + L-Methionyl-tRNA = (6S)-5,6,7,8-tetrahydrofolate + N-Formylmethionyl-tRNA
Not balanced or not checked.

The same reaction in each source database:
- ModelSEED: 10-Formyltetrahydrofolate + L-Methionyl-tRNA = H+ + Tetrahydrofolate + N-Formylmethionyl-tRNA

Names: 10-Formyltetrahydrofolate:L-methionyl-tRNA N-formyltransferase; Methionyl-tRNA formyltransferase; R03940; Methionyl-tRNA formyltransferase, mitochondrial; FMT1; methionyl-tRNA formyltransferase
EC numbers: 2.1.2.9 (methionyl-tRNA formyltransferase)
Source identifiers: ModelSEED rxn06538, ModelSEED rxn30128
MetaNetX MNXR144588
